Reaction: peptidylproline (omega=180) residue (CHEBI:83834) => peptidylproline (omega=0) residue (CHEBI:83833)

Mechanism proposal 1 (rating 3 of 3): Some evidence suggests the enzyme to play a stoichiometric role, rather than an enzymatic catalytic role in vivo. The enzyme has been shown to auto-catalyse protein folding in a reversible manner, unlike the related prolyl isomerase Cyclophilin A. The non-polar active site is thought to drive isomerisation, without acid/base catalysis, by firstly directing a high energy conformation around the proline bond and secondly providing stability to the transition state, as supported by isotope labelling studies and pH dependence tests. The enzyme first induces a reaction conformation of the peptide and second stabilises the transition state of the isomerisation of peptidylproline omega=180 to peptidylproline omega=0.
Step 1. The enzyme first induces a reaction conformation of the peptide and second stabilises the transition state of the isomerisation of peptidylproline omega=180 to peptidylproline omega=0.
Chemical components: overall reactant used, isomerisation reaction (not covered by named reactions), overall product formed
References: (PMID:12054805); (PMID:9166896)

Catalytic residues:
- Phe100 (Phe99 in PDB 1d6o chain A, CATH 3.10.50.40): electrostatic destabiliser, polar/non-polar interaction, steric role
- Tyr27 (Tyr26 in PDB 1d6o chain A, CATH 3.10.50.40): electrostatic destabiliser, steric role
- Phe37 (Phe36 in PDB 1d6o chain A, CATH 3.10.50.40): electrostatic destabiliser, polar/non-polar interaction, steric role
- Tyr83 (Tyr82 in PDB 1d6o chain A, CATH 3.10.50.40): electrostatic stabiliser, steric role
- Asp38 (Asp37 in PDB 1d6o chain A, CATH 3.10.50.40): electrostatic stabiliser, steric role
- Ile57 (Ile56 in PDB 1d6o chain A, CATH 3.10.50.40), main-N: electrostatic stabiliser, steric role

The enzyme is prolyl cis-trans isomerase (FKBP-type) (EC 5.2.1.8), M-CSA entry 362. Reference protein: FKBP1A (P62942) of Homo sapiens (Human).
FK506 binding protein (FKBP) is a small globular protein which catalyses the isomerisation of proline cis-trans bonds in short, unstructured peptides. The protein is an immunophilin which in humans binds the cyclic lactone peptide Tacrolimus (or FK506) which results in immune response suppression, mainly through reducing the expression of interleukin 2 by T cells.
